One subsystem of iLB1027_lipid, a genome-scale metabolic model of Phaeodactylum tricornutum CCAP 1055/1: 7 reactions and 6 genes.

- D-Mannose 1-phosphate <-> D-Mannose 6-phosphate in the cytosol. Phosphomannomutase (EC 5.4.2.8), encoded by PMM1 [PHATRDRAFT_28882].
- D-Mannose 6-phosphate <-> D-Fructose 6-phosphate in the cytosol. Mannose-6-phosphate isomerase (EC 5.3.1.8), encoded by PHATRDRAFT_10693.
- GTP + H+ + D-Mannose 1-phosphate -> GDP-D-mannose + Diphosphate in the cytosol. Mannose 1 phosphate guanylyltransferase (EC 2.7.7.13), encoded by Phatr_1413_bd.
- GDP-D-mannose -> GDP-4-dehydro-6-deoxy-D-mannose + H2O in the cytosol. GDP-D-mannose dehydratase (EC 4.2.1.47), encoded by GMD1 [PHATRDRAFT_25417].
- GDP-4-dehydro-6-deoxy-D-mannose + H+ + Nicotinamide adenine dinucleotide phosphate - reduced -> GDP-L-fucose + Nicotinamide adenine dinucleotide phosphate in the cytosol. GDP-L-fucose synthase (EC 1.1.1.271), encoded by PHATRDRAFT_15125.
- ATP + L-Fucose -> ADP + L-Fucose 1-phosphate + H+ in the cytosol. Fucokinase (EC 2.7.1.52), encoded by PHATRDRAFT_draft1431.
- L-Fucose 1-phosphate + GTP + H+ -> GDP-L-fucose + Diphosphate in the cytosol. Fucose-1-phosphate guanylyltransferase (EC 2.7.7.30), encoded by PHATRDRAFT_draft1431.

Subsystem: Fructose and mannose metabolism